kidins220b (ZFIN:ZDB-GENE-030131-7824)
GO-CAM causal activity model. Organism: Danio rerio.

Annotated activities:
- kidins220b has PDZ domain binding; input pdzrn3b [PMID 22609016]